Reaction: UDP-N-acetyl-D-glucosamine:mannotetraose alpha-N-acetyl-D-glucosaminyltransferase
KEGG reaction R04619

Equation:
UDP-N-acetyl-alpha-D-glucosamine + 1,3-alpha-D-Mannosyl-1,2-alpha-D-mannosyl-1,2-alpha-D-mannosyl-D-mannose <=> UDP + 1,3-alpha-D-Mannosyl-(1,2-N-acetyl-alpha-D-glucosaminyl)-1,2-alpha-D-mannosyl-1,2-alpha-D-mannosyl-D-mannose

Compounds:
  UDP (C00015, C9H14N2O12P2)
  UDP-N-acetyl-alpha-D-glucosamine (C00043, C17H27N3O17P2)
  1,3-alpha-D-Mannosyl-1,2-alpha-D-mannosyl-1,2-alpha-D-mannosyl-D-mannose (C04861, C24H42O21)
  1,3-alpha-D-Mannosyl-(1,2-N-acetyl-alpha-D-glucosaminyl)-1,2-alpha-D-mannosyl-1,2-alpha-D-mannosyl-D-mannose (C04923, C32H55NO26)

Substrate-product pairs:
  UDP / UDP-N-acetyl-alpha-D-glucosamine (RC00005)
  1,3-alpha-D-Mannosyl-1,2-alpha-D-mannosyl-1,2-alpha-D-mannosyl-D-mannose / 1,3-alpha-D-Mannosyl-(1,2-N-acetyl-alpha-D-glucosaminyl)-1,2-alpha-D-mannosyl-1,2-alpha-D-mannosyl-D-mannose (RC00049)

Enzymes:
  mannotetraose 2-alpha-N-acetylglucosaminyltransferase (EC 2.4.1.138)

Comment:
  Same as: R06014

Cross-references:
  RHEA: 13708
